L-arginine biosynthesis in Paracoccidioides lutzii (strain ATCC MYA-826 / Pb01) (Paracoccidioides brasiliensis)

Class: Amino-acid biosynthesis

Sub-pathway: L-ornithine and N-acetyl-L-glutamate from L-glutamate and N(2)-acetyl-L-ornithine (cyclic)
Step 1 of 1: Arginine biosynthesis bifunctional protein ArgJ, mitochondrial, gene PAAG_07327, UniProt C1H986, EC 2.3.1.35, 2.3.1.1
  N(2)-acetyl-L-ornithine + L-glutamate = N-acetyl-L-glutamate + L-ornithine [RHEA:15349]
  L-glutamate + acetyl-CoA = N-acetyl-L-glutamate + CoA + H(+) [RHEA:24292]
  Location: Mitochondrion matrix
  Function: Catalyzes two activities which are involved in the cyclic version of arginine biosynthesis: the synthesis of acetylglutamate from glutamate and acetyl-CoA, and of ornithine by transacetylation between acetylornithine and glutamate.
  Evidence for the pathway: by sequence model

Sub-pathway: N(2)-acetyl-L-ornithine from L-glutamate
Step 1 of 4: Arginine biosynthesis bifunctional protein ArgJ, mitochondrial, gene PAAG_07327, UniProt C1H986, EC 2.3.1.35, 2.3.1.1
  N(2)-acetyl-L-ornithine + L-glutamate = N-acetyl-L-glutamate + L-ornithine [RHEA:15349]
  L-glutamate + acetyl-CoA = N-acetyl-L-glutamate + CoA + H(+) [RHEA:24292]
  Location: Mitochondrion matrix
  Evidence for the pathway: by sequence model
